A drug

Properties:
* Formula: C6479H9972N1714O2040S46
* Exact mass: 145899.6412
* Mol weight: 145989.83
* Type: Peptide Bispecific antibody
* Sequence: (Heavy chain) EVQLVQSGSK LKKPGASVKV SCKASGYTFT SYTMNWVRQA PGQGLEWMGW INTDTGDPTY AQGFTGRFVF SLDTSVSTAF LQINSLKAED TAVYYCARGD CDSTSCYRYS YGYEDYWGQG TLVTVSSAST KGPSVFPLAP SSKSTSGGTA ALGCLVKDYF PEPVTVSWNS GALTSGVHTF PAVLQSSGLY SLSSVVTVPS SSLGTQTYIC NVNHKPSNTK VDKRVEPKSC DKTHTCPPCP APELLGGPSV FLFPPKPKDT LMISRTPEVT CVVVDVSHED PEVKFNWYVD GVEVHNAKTK PREEQYNSTY RVVSVLTVLH QDWLNGKEYK CKVSNKALPA PIEKTISKAK GQPREPQVYT KPPSREEMTK NQVSLKCLVK GFYPSDIAVE WESNGQPENN YKTTPPVLDS DGSFFLYSKL TVDKSRWQQG NVFSCSVMHE ALHNHYTQKS LSLSP (heavy chain) XVQLVQSGSE LKKPGASVKI SCKASGYDFT NYAMNWVRQA PGHGLEWMGW INANTGDPTY AQGFTGRFVF SLDTSVSTAY LQISSLKAED SAVYYCTRER FLEWLHFDYW GQGTLVTVSS ASTKGPSVFP LAPSSKSTSG GTAALGCLVK DYFPEPVTVS WNSGALTSGV HTFPAVLQSS GLYSLSSVVT VPSSSLGTQT YICNVNHKPS NTKVDKRVEP KSCDKTHTCP PCPAPELLGG PSVFLFPPKP KDTLMISRTP EVTCVVVDVS HEDPEVKFNW YVDGVEVHNA KTKPREEQYN STYRVVSVLT VLHQDWLNGK EYKCKVSNKA LPAPIEKTIS KAKGQPREPQ VYTDPPSREE MTKNQVSLTC EVKGFYPSDI AVEWESNGQP ENNYKTTPPV LDSDGSFFLY SKLTVDKSRW QQGNVFSCSV MHEALHNHYT QKSLSLSPG (Light chain) DIQMTQSPSS LSASVGDRVT ITCRASQSIS SYLNWYQQKP GKAPKLLIYA ASSLQSGVPS RFSGSGSGTD FTLTISSLQP EDFATYYCQQ SYSTPPTFGQ GTKVEIKRTV AAPSVFIFPP SDEQLKSGTA SVVCLLNNFY PREAKVQWKV DNALQSGNSQ ESVTEQDSKD STYSLSSTLT LSKADYEKHK VYACEVTHQG LSSPVTKSFN RGEC (Disulfide bridge: H22-H96, H101-H106, H154-H210, H230-L214, H236-h229, H239-h232, H271-H331, H377-H435, h22-h96, h147-h203, h223-L'214, h264-h324, h370-h428, L23-L88, L134-L194, L'23-L'88, L'134-L'194)

Efficacy:
* Antineoplastic

Targets:
* EGFR
* LGR5

Pathways of the targets:
* ErbB signaling pathway (hsa04012)
* Ras signaling pathway (hsa04014)
* Wnt signaling pathway (hsa04310)
* Pathways in cancer (hsa05200)

This drug is Petosemtamab (USAN/INN).
KEGG drug D12416

Classification:
* Target-based classification of drugs > G Protein-coupled receptors > Rhodopsin family > R-spondin > LGR5
* Target-based classification of drugs > Protein kinases > Receptor tyrosine kinases (RTK) > EGFR family > EGFR

Comment:
* Treatment of cancer

Cross-references:
* CAS: 2213450-26-9
* PubChem: 497620829
